capsule polysaccharide degradation locus of Bacteroides thetaiotaomicron (PUL0256)

Experimentally studied polysaccharide utilization locus (dbCAN-PUL).
Substrate: capsule polysaccharide
Direction: degradation
Organism: Bacteroides thetaiotaomicron
Genome: AE015928.1, 734869-758273
Loci: BT_0595-BT_0613
Evidence: gene chips
PMID: 23996813
CAZyme families: GT4,GT4|GT94
Paper: Regulated expression of polysaccharide utilization and capsular biosynthesis loci in biofilm and planktonic Bacteroides thetaiotaomicron during growth in chemostats. 23996813, Biotechnol Bioeng. 2014 Jan;111(1):165-73. doi: 10.1002/bit.24994. Epub 2013 Jul 30.

Bacteroides thetaiotaomicron is a prominent member of the human distal gut microbiota that specializes in breaking down diet and host-derived polysaccharides. While polysaccharide utilization has been well studied in B. thetaiotaomicron, other aspects of its behavior are less well characterized, including the factors that allow it to maintain itself in the gut. Biofilm formation may be a mechanism for bacterial retention in the gut. Therefore, we used custom GeneChips to compare the transcriptomes of biofilm and planktonic B. thetaiotaomicron during growth in mono-colonized chemostats. We identified 1,154 genes with a fold-change greater than 2, with confidence greater than or equal to 95%. Among the prominent changes observed in biofilm populations were: (i) greater expression of genes in polysaccharide utilization loci that are involved in foraging of O-glycans normally found in the gut mucosa; and (ii) regulated expression of capsular polysaccharide biosynthesis loci. Hierarchical clustering of the data with different datasets, which were obtained during growth under a range of conditions in minimal media and in intestinal tracts of gnotobiotic mice, revealed that within this group of differentially expressed genes, biofilm communities were more similar to the in vivo samples than to planktonic cells and exhibited features of substrate limitation. The current study also validates the use of chemostats as an in vitro "gnotobiotic" model to study gene expression of attached populations of this bacterium. This is important to gut microbiota research, because bacterial attachment and the consequences of disruptions in attachment are difficult to study in vivo.

Genes in order:

BT_0595, 1-957 (+)
BT_0596, 1307-1885 (+)
BT_0597, 1893-2246 (+)
BT_0598, 2300-4225 (+): transporter, TC 9.B.18.2.1
BT_0599, 4260-5576 (+)
BT_0600, 5581-6645 (+)
BT_0601, 6845-8056 (+)
BT_0602, 8076-9299 (+)
BT_0603, 9443-10555 (+)
BT_0604, 10557-11744 (+)
BT_0605, 11746-13191 (+)
BT_0606, 13252-14472 (+)
BT_0607, 14479-15054 (+)
BT_0608, 15151-16230 (+): CAZyme, GT4
BT_0609, 16762-17901 (+): CAZyme, GT4 + GT94
BT_0610, 17923-19113 (+)
BT_0611, 20334-20927 (+): transporter, TC 9.B.18.1.3
BT_0612, 20955-22229 (+)
BT_0613, 22452-23405 (+): transporter, TC 1.B.18.3.3